One subsystem of iAF1260b, a genome-scale metabolic model of Escherichia coli str. K-12 substr. MG1655: 1 reaction and 1 gene.
The model file names no subsystems; reactions are grouped by the subsystem or pathway that their identifiers have in BiGG, VMH, KEGG or MetaCyc, so a group may be only a fragment of its pathway.

1. Superoxide dismutase, EC 1.15.1.1
   2 H+ + 2 Superoxide anion -> Hydrogen peroxide + O2  (periplasm)
   Genes: sodC [b1646] Closed in the default model.

Subsystem: superoxide radicals degradation